Lithocholic Acid
Danio rerio, Comparative Toxicogenomics Database, MeSH D008095

Interactions in context:
- Lithocholic Acid binds to and results in increased activity of NR1H4 protein (PMID 21291553)
- Lithocholic Acid binds to and results in increased activity of VDRA protein (PMID 21291553)
